MNXR154779: Transport of AsntyrPhe, Extracellular

Reaction: PMF [side 1] + Asparaginyl-Tyrosyl-Phenylalanine [side 1] = PMF [side 2] + Asparaginyl-Tyrosyl-Phenylalanine [side 2]
Mass and charge balanced. Transport between compartments.
Compounds:
- PMF (MNXM01; mnx:PMF), H, charge 1, SMILES [H+]
- Asparaginyl-Tyrosyl-Phenylalanine (MNXM744644; biggM:asntyrphe), C22H26N4O6, charge 0, SMILES NC(=O)C[C@@H](N)C(=O)N[C@@H](CC1=CC=C(O)C=C1)C(=O)N[C@H](CC1=CC=CC=C1)C(=O)O

The same reaction in each source database:
- BiGG ASNTYRPHEt (Transport of AsntyrPhe, Extracellular): H+ [cytosol] + Asparaginyl-Tyrosyl-Phenylalanine [cytosol] = H+ [extracellular] + Asparaginyl-Tyrosyl-Phenylalanine [extracellular]
- VMH ASNTYRPHEt: h [extracellular] + Asparaginyl-Tyrosyl-Phenylalanine [extracellular] => h [cytosol] + Asparaginyl-Tyrosyl-Phenylalanine [cytosol]
